The Hydroxy/Aromatic Amino Acid Permease (HAAAP) Family (TC 2.A.42)
============================================================

Transporter Classification Database family. Class 2: Electrochemical Potential-driven Transporters; subclass 2.A: Porters (uniporters, symporters, antiporters). Superfamily: APC Superfamily.

The HAAAP family includes three well-characterized aromatic amino acid:H+ symport permeases of E. coli: a high affinity tryptophan-specific permease, Mtr, a low affinity tryptophan permease, TnaB, and a tyrosine-specific permease, TyrP, as well as two well-characterized hydroxy amino acid permeases, the serine permease, SdaC, of E. coli, and the threonine permease, TdcC, of E. coli. It also includes a cysteine uptake porter, CyuP (YhaO). These proteins possess 403-443 amino acyl residues and exhibit eleven putative or established TMSs. They all function in amino acid uptake. Homologues are present in a large number of Gram-negative and Gram-positive bacteria. These proteins exhibit topological features common to the eukaryotic amino acid/auxin permease (AAAP) family (TC #2.A.18), and they exhibit limited sequence similarity with some of them. Since members of the HAAAP family exhibit limited sequence similarity with the large APC family (TC #2.A.3), all of these proteins may be related.

SdaC of E. coli (TC #2.A.42.2.1) is also called DcrA, and together with a periplasmic protein DcrB (P37620), it has been reported to play a role in phage DNA uptake in conjunction with an outer membrane receptor of the OMR family (TC #1.B.14). Thus, FhuA (TC #1.B.14.1.4) transports phage T5 DNA while BtuB (TC #1.B.14.3.1) transports phage C1 DNA (Samsonov et al., 2002). DcuB is a putative lipoprotein found only in enteric bacteria.

The generalized transport reaction catalyzed by proteins of the HAAAP family is:

Amino acid (out) + nH+ (out) → Amino acid (in) + nH+ (in).